# N2b-N2b:*-O3a:C8y+O3a-C8y+O3a
KEGG reaction class RC01362 (atom-type changes at the reaction centre, the different atoms and the matched atoms)

Substrate-product pairs:
Nitrobenzene / Nitrosobenzene
1-Nitronaphthalene / 1-Nitrosonaphthalene

Reactions:
Nitrobenzene + NADPH + H+ <=> Nitrosobenzene + NADP+ + H2O (R05401)
1-Nitronaphthalene <=> 1-Nitrosonaphthalene (R07028)
